5-methylorsellinate + reduced [NADPH--hemoprotein reductase] + O2 = 4,6-dihydroxy-2-(hydroxymethyl)-3-methylbenzoate + oxidized [NADPH--hemoprotein reductase] + H2O + H(+)
Rhea reaction RHEA:66668

Participants:
- 5-methylorsellinate: CHEBI:146172; formula C9H9O4, charge -1; SMILES Cc1c(O)cc(O)c(C(=O)[O-])c1C
- reduced [NADPH--hemoprotein reductase]: GENERIC:11964; reactive part FMNH2 (CHEBI:57618)
- O2 [dioxygen]: CHEBI:15379; formula O2, charge 0; SMILES O=O
- 4,6-dihydroxy-2-(hydroxymethyl)-3-methylbenzoate: CHEBI:167385; formula C9H9O5, charge -1; SMILES Cc1c(O)cc(O)c(C(=O)[O-])c1CO
- oxidized [NADPH--hemoprotein reductase]: GENERIC:11965; reactive part FMN (CHEBI:58210)
- H2O [water]: CHEBI:15377; formula H2O, charge 0; SMILES O
- H(+) [hydron]: CHEBI:15378; formula H, charge 1; SMILES [H+]
Reaction SMILES (left to right): CC1=C(O)C=C(O)C(C(=O)[O-])=C1C.CC1=C(C)C=C2C(=C1)NC1=C(NC(=O)NC1=O)N2C[C@H](O)[C@H](O)[C@H](O)COP(=O)([O-])[O-].O=O>>CC1=C(O)C=C(O)C(C(=O)[O-])=C1CO.CC1=C(C)C=C2C(=C1)/N=C1/C(=O)[N-]C(=O)N=C1N2C[C@H](O)[C@H](O)[C@H](O)COP(=O)([O-])[O-].[H]O[H].[H+]
Status: approved, chemically balanced.

Enzymes curated in Swiss-Prot (3 proteins, 2 organisms):
- Penicillium brevicompactum: mpaDE', Cytochrome P450 monooxygenase mpaDE' (A0A0B5KYT4; physiological direction left-to-right; experimental; PMID:31209052); mpaDE, Cytochrome P450 monooxygenase mpaDE (I7LRH3; physiological direction left-to-right; experimental; PMID:22544261)
- Penicillium roqueforti (strain FM164): mpaDE, Cytochrome P450 monooxygenase mpaDE (W6QRN8; physiological direction left-to-right; curator inference; PMID:26751579)

Literature: PMID:22544261
